Target: PTPRC
Organism: Homo sapiens
Identifier: P08575
Protein name: Receptor-type tyrosine-protein phosphatase C

Regulation collected from pathway and interaction resources:
- LCK (Tyrosine-protein kinase Lck) acts on PTPRC [BioGRID, HINT, HPRD, IntAct, PhosphoPoint, SPIKE, Wang; PMID 15085197, 8473339, 8576115, 10369126, 14625311, 24463463, 7507203, 10330160, 11369760, 12589038, 8663450, 9973453, 19167335, 17145710]
- CD22 (B-cell receptor CD22) acts on PTPRC [Baccin2019, HINT, HPRD, KEGG, LRdb, Wang, connectomeDB2020; PMID 10648410, 15240561, 16408005, 7537381, 12115612]
- FYN (Tyrosine-protein kinase Fyn) acts on PTPRC [HPRD, PhosphoPoint, SPIKE; PMID 12589038, 8980254, 9368621, 9535845, 16713569]
- CSNK2A1 (Casein kinase II subunit alpha) activates PTPRC [HPRD, HPRD-phos, Kinexus, PhosphoNetworks, PhosphoPoint, PhosphoSite, SIGNOR, iPTMnet, phosphoELM; PMID 10066810, 15302935, 9111075]
- LYN (Tyrosine-protein kinase Lyn) acts on PTPRC [HPRD, NetPath, PhosphoPoint, SPIKE, Wang; PMID 10415030, 12393728, 7525568]
- CSK (Tyrosine-protein kinase CSK) activates PTPRC [HINT, IntAct, Kinexus, PhosphoNetworks, PhosphoPoint, PhosphoSite, SIGNOR, Wang, iPTMnet, phosphoELM; PMID 7507203, 19167335]
- CSNK2A2 (Casein kinase II subunit alpha') activates PTPRC [HPRD, HPRD-phos, PhosphoPoint, PhosphoSite, SIGNOR, iPTMnet, phosphoELM; PMID 10066810, 15302935]
- LGALS1 (Galectin-1) acts on PTPRC [CellTalkDB, Cellinker, HINT, HPRD, ICELLNET, LRdb, connectomeDB2020; PMID 10369126, 10490978]
- MRC1 (Macrophage mannose receptor 1) acts on PTPRC [ICELLNET, LRdb, connectomeDB2020; PMID 27601670, 10575006]
- SEMA4D (Semaphorin-4D) acts on PTPRC [HPRD, ICELLNET; PMID 11254687, 8955171]
- INSR (Insulin receptor) acts on PTPRC [HPRD, PhosphoPoint; PMID 1373652]
- JAK1 (Tyrosine-protein kinase JAK1) acts on PTPRC [HPRD, PhosphoPoint; PMID 11201744]
- JAK2 (Tyrosine-protein kinase JAK2) acts on PTPRC [HPRD, PhosphoPoint; PMID 11201744]
- JAK3 (Tyrosine-protein kinase JAK3) acts on PTPRC [HPRD, PhosphoPoint; PMID 11994288]
- LGALS9 (Galectin-9) acts on PTPRC [CellChatDB, Cellinker; PMID 30120235]
- MYC (Myc proto-oncogene protein) inhibits PTPRC [SPIKE; PMID 17093053]
- PAEP (Glycodelin) activates PTPRC [HPRD, Wang; PMID 12556471]
- PPP2CA (Serine/threonine-protein phosphatase 2A catalytic subunit alpha isoform) acts on PTPRC [Kinexus; PMID 10066810]
- SIGLEC1 (Sialoadhesin) acts on PTPRC [Cellinker; PMID 10575006]
- SPI1 (Transcription factor PU.1) acts on PTPRC [SPIKE; PMID 11114304]
- TYK2 (Non-receptor tyrosine-protein kinase TYK2) acts on PTPRC [HPRD, PhosphoPoint; PMID 11201744]
- ZAP70 (Tyrosine-protein kinase ZAP-70) acts on PTPRC [HPRD, PhosphoPoint; PMID 7737297]
- Signalling regulators without a cited paper, each activates PTPRC: FAS [Wang]
- Signalling regulators without a cited paper, each acts on PTPRC: PRKCA, PRKCB, PRKCD, PRKCE, PRKCG [HPRD, PhosphoSite, phosphoELM]
- SPI1 (Transcription factor PU.1) induces transcription of PTPRC [ARACNe-GTEx, ENCODE-distal, ExTRI, GEREDB, PAZAR, TFactS, TFe, DoRothEA confidence A; PMID 11114304, 16616894]
- AR (Androgen receptor) regulates transcription of PTPRC [HTRIdb; PMID 20610535]
- ESR2 (Estrogen receptor beta) induces transcription of PTPRC [RegNetwork, TRED, TRRUST, DoRothEA confidence A; PMID 11517296]
- FOXP3 (Forkhead box protein P3) regulates transcription of PTPRC [HTRIdb; PMID 20554955]
- POU2F1 (POU domain, class 2, transcription factor 1) induces transcription of PTPRC [ExTRI, NTNU.Curated; PMID 16616894]
- Small molecules without a cited paper, each acts on PTPRC: 3385, 5865 [CancerDrugsDB]
- Phosphorylation at Ser842 by CSNK2A1 [KEA; PMID 10066810, 15302935]; CSNK2A2 [KEA; PMID 10066810, 15302935]
- Phosphorylation at Ser846 by CSNK2A1 [KEA; PMID 10066810, 15302935, 9111075]
- Phosphorylation at Ser954 by CSNK2A1 [KEA; PMID 10066810]; CSNK2A2 [KEA; PMID 10066810]
- Phosphorylation at Ser955 by CSNK2A1 [KEA; PMID 10066810, 15302935]; CSNK2A2 [KEA; PMID 10066810, 15302935]
- Phosphorylation at Ser959 by CSNK2A1 [KEA; PMID 10066810, 15302935, 9111075]
- Phosphorylation at Ser992 by CSNK2A1 [KEA; PMID 10066810]
- Phosphorylation at Ser996 by CSNK2A1 [KEA; PMID 10066810]
- Phosphorylation at Ser1001 by CSNK2A1 [HPRD, PhosphoSite, SIGNOR, phosphoELM; PMID 10066810]; CSNK2A2 [HPRD, PhosphoSite, SIGNOR, phosphoELM; PMID 10066810]
- Phosphorylation at Ser1002 by CSNK2A1 [HPRD, KEA, phosphoELM; PMID 10066810]; CSNK2A2 [HPRD, KEA; PMID 10066810]; PPP2CA [KEA; PMID 10066810]
- Phosphorylation at Ser1004 by CSNK2A1 [HPRD, PhosphoSite, SIGNOR, phosphoELM; PMID 10066810]; CSNK2A2 [HPRD, PhosphoSite, SIGNOR, phosphoELM; PMID 10066810]
- Phosphorylation at Ser1005 by CSNK2A1 [HPRD, PhosphoSite, SIGNOR, phosphoELM; PMID 10066810]; CSNK2A2 [HPRD, PhosphoSite, SIGNOR, phosphoELM; PMID 10066810]
- Phosphorylation at Ser1009 by CSNK2A1 [HPRD, PhosphoSite, SIGNOR, phosphoELM; PMID 10066810]; CSNK2A2 [HPRD, PhosphoSite, SIGNOR, phosphoELM; PMID 10066810]; PRKCA [HPRD, PhosphoSite, phosphoELM]; PRKCB [HPRD, PhosphoSite, phosphoELM]; PRKCG [HPRD, PhosphoSite, phosphoELM]; PRKCD [HPRD, PhosphoSite, phosphoELM]; PRKCE [HPRD, PhosphoSite, phosphoELM]
- Phosphorylation at Tyr1218 by CSK [PhosphoSite, SIGNOR, phosphoELM; PMID 7507203]
- Binding partners, no direction known: CTNNB1 [HINT, IntAct, SPIKE; PMID 12370829, 19167335]; CXCR4 [HPRD, Wang; PMID 12519755]; DOK1 [NetPath, SPIKE; PMID 19481264]; GANAB [BioGRID, HINT, HPRD; PMID 10921916, 11564800, 9148925]; ITGAL [HPRD, Lit-BM-17; PMID 15946252]; PTPRC [HINT, HPRD, Lit-BM-17, MPPI, NetPath; PMID 10683443, 15684325, 15978577, 26998761, 11909961, 19481264]; PTPRCAP [BioGRID, HINT, HPRD, MPPI; PMID 7499298, 8537410, 9188717]; RNF11 [HPRD, SPIKE; PMID 15231748]

Intercellular roles and location: adhesion, cell adhesion, cell surface, cell surface ligand, extracellular, intracellular, matrix adhesion, plasma membrane, plasma membrane transmembrane, receptor, transmembrane
SIGNOR pathways: Acute Myeloid Leukemia; Mitochondrial dynamics in T cell exhaustion; T cell activation
NetPath pathways: B cell receptor (BCR); Interleukin-3 (IL-3); T Cell Receptor (TCR)
SignaLink pathways: JAK/STAT